(2Z,4E)-2-hydroxyhexa-2,4-dienedioate (cpd23837) in ModelSEED biochemistry

formula C6H4O5, charge -2, mass 158.0; SMILES O=C([O-])/C=C/C=C(\O)C(=O)[O-]; InChIKey JBEBGTMCZIGUTK-TZFCGSKZSA-L

Synonyms: (2Z,4E)-2-hydroxymuconate; gamma-oxalocrotonate (misleading)

MetaCyc CPD-13339

Formed in:
- O2 + Pyrogallol => 2 H+ + (2Z,4E)-2-hydroxyhexa-2,4-dienedioate (rxn40664, EC 1.13.11.35)
- H2O + NAD + 2-Hydroxymuconic semialdehyde => NADH + 2 H+ + (2Z,4E)-2-hydroxyhexa-2,4-dienedioate (rxn40789, EC 1.2.1.85)
- H2O + o-Aminomuconate => NH3 + (2Z,4E)-2-hydroxyhexa-2,4-dienedioate (rxn43835, EC 3.5.99.11)
- H2O + Sulfo-Aldehydes => H+ + Sulfite + (2Z,4E)-2-hydroxyhexa-2,4-dienedioate (rxn45693)
- H2O + O2 + 3-Sulfocatechol => 2 H+ + Sulfite + (2Z,4E)-2-hydroxyhexa-2,4-dienedioate (rxn45782)
- H2O + 2-Hydroxy-6-oxo-6-(2-hydroxyphenoxy)-hexa-2,4-dienoate => H+ + Catechol + (2Z,4E)-2-hydroxyhexa-2,4-dienedioate (rxn46353)
- H2O + 5-chlorocarbonyl-2-hydroxy-penta-2,4-dienate => 2 H+ + Cl- + (2Z,4E)-2-hydroxyhexa-2,4-dienedioate (rxn46751)
- H2O + O2 + 3-Chlorocatechol => 3 H+ + Cl- + (2Z,4E)-2-hydroxyhexa-2,4-dienedioate (rxn58596)
Consumed in:
- (2Z,4E)-2-hydroxyhexa-2,4-dienedioate <=> (3E)-2-oxohex-3-enedioate (rxn23401)
- (2Z,4E)-2-hydroxyhexa-2,4-dienedioate <=> 4-Oxalocrotonate (rxn45602)